mannose-inositol-P-D-ceramide (cpd16819) in ModelSEED biochemistry

Formed in:
- GDP-mannose + inositol-phosphoryl-D-ceramide <=> GDP + mannose-inositol-P-D-ceramide (rxn12882)
Consumed in:
- 1-Phosphatidyl-myo-inositol + mannose-inositol-P-D-ceramide <=> H2O + inositol-mannose-P-inositol-P-D-ceramide (rxn13013)